# Angina pectoris
KEGG disease H01632
Category: Cardiovascular disease

Angina pectoris is defined as cardiac-induced pain arising from a lack of myocardial oxygen. "Angina" is used to describe clinical symptoms such as discomfort in the chest, jaw, shoulder, back, or arms that are induced by physical exertion or emotional stress and subside with rest or treatment with nitroglycerin. Angina is clinically classified into stable angina (SA) and unstable angina (UA). SA is a chronic medical condition while UA is an acute coronary syndrome. Among the causes of angina pectoris, the most common is coronary artery disease (CAD). At the cellular level, angina pectoris is a result of increased myocardial oxygen demand or decreased myocardial oxygen supply.

## Drugs
  Aspirin
  Prasugrel hydrochloride
  Nitroglycerin
  Isosorbide dinitrate
  Isosorbide mononitrate
  Ranolazine
  Diltiazem hydrochloride
  Propranolol hydrochloride
  Nadolol
  Metoprolol tartrate
  Atenolol
  Amlodipine besylate
  Nifedipine
  Verapamil hydrochloride
  Lovastatin
  Atorvastatin calcium
  Amlodipine besilate and atorvastatin calcium
  Amyl nitrite

## Classification
  Human diseases in ICD-11 classification > 11 Diseases of the circulatory system > Ischaemic heart diseases > Acute ischaemic heart disease > BA40  Angina pectoris

## Cross-references
  ICD-11: BA40
  MeSH: D000787

## References
  Tobin KJ. Stable angina pectoris: what does the current clinical evidence tell us? J Am Osteopath Assoc 110:364-70 (2010)
  Albrecht S. The pathophysiology and treatment of stable angina pectoris. US Pharm 38:43-60 (2013)
  Yeghiazarians Y et al. Unstable angina pectoris. N Engl J Med 342:101-14 (2000) PMID:10631280 [drug, marker]
  Fernandez SF et al. Emerging medical treatment for angina pectoris. Expert Opin Emerg Drugs 15:283-98 (2010) PMID:20384546 [drug]
  Aronow WS. Treatment of unstable angina pectoris/non-ST-segment elevation myocardial infarction in elderly patients. J Gerontol A Biol Sci Med Sci 58:M927-33 (2003) PMID:14570861 [drug]
  Mao C et al. Evaluation of the add-on effect of chinese patent medicine for patients with stable or unstable angina: a systematic review and meta-analysis. Evid Based Complement Alternat Med 2013:673193 (2013) doi:10.1155/2013/673193
  Andrikopoulos G et al. Medical management of stable angina. Hellenic J Cardiol 55:272-80 (2014)
  Jordanova N et al. New cut-off values of cardiac markers for risk stratification of angina pectoris. Int J Cardiol 99:429-35 (2005) PMID:15771924 [marker]
